Pathway: IMP biosynthesis via de novo pathway
Organism: Streptococcus pneumoniae serotype 2 (strain D39 / NCTC 7466)

Class: Purine metabolism

Sub-pathway: 5-amino-1-(5-phospho-D-ribosyl)imidazole from N(2)-formyl-N(1)-(5-phospho-D-ribosyl)glycinamide
Step 2 of 2: Phosphoribosylformylglycinamidine cyclo-ligase, gene purM (SPD_0054), UniProt Q04N22, EC 6.3.3.1
  2-formamido-N(1)-(5-O-phospho-beta-D-ribosyl)acetamidine + ATP = 5-amino-1-(5-phospho-beta-D-ribosyl)imidazole + ADP + phosphate + H(+) [RHEA:23032]
  Location: Cytoplasm
  Evidence for the pathway: by sequence model

Sub-pathway: 5-amino-1-(5-phospho-D-ribosyl)imidazole-4-carboxamide from 5-amino-1-(5-phospho-D-ribosyl)imidazole-4-carboxylate
Step 1 of 2: Phosphoribosylaminoimidazole-succinocarboxamide synthase, gene purC (SPD_0051), UniProt Q04N25, EC 6.3.2.6
  5-amino-1-(5-phospho-D-ribosyl)imidazole-4-carboxylate + L-aspartate + ATP = (2S)-2-[5-amino-1-(5-phospho-beta-D-ribosyl)imidazole-4-carboxamido]succinate + ADP + phosphate + 2 H(+) [RHEA:22628]
  Evidence for the pathway: by sequence model

Sub-pathway: 5-formamido-1-(5-phospho-D-ribosyl)imidazole-4-carboxamide from 5-amino-1-(5-phospho-D-ribosyl)imidazole-4-carboxamide (10-formyl THF route)
Step 1 of 1: Bifunctional purine biosynthesis protein PurH, gene purH (SPD_0057), UniProt Q04N19, EC 2.1.2.3, 3.5.4.10
  (6R)-10-formyltetrahydrofolate + 5-amino-1-(5-phospho-beta-D-ribosyl)imidazole-4-carboxamide = 5-formamido-1-(5-phospho-D-ribosyl)imidazole-4-carboxamide + (6S)-5,6,7,8-tetrahydrofolate [RHEA:22192]
  IMP + H2O = 5-formamido-1-(5-phospho-D-ribosyl)imidazole-4-carboxamide [RHEA:18445]
  Evidence for the pathway: by sequence model

Sub-pathway: IMP from 5-formamido-1-(5-phospho-D-ribosyl)imidazole-4-carboxamide
Step 1 of 1: Bifunctional purine biosynthesis protein PurH, gene purH (SPD_0057), UniProt Q04N19, EC 2.1.2.3, 3.5.4.10
  (6R)-10-formyltetrahydrofolate + 5-amino-1-(5-phospho-beta-D-ribosyl)imidazole-4-carboxamide = 5-formamido-1-(5-phospho-D-ribosyl)imidazole-4-carboxamide + (6S)-5,6,7,8-tetrahydrofolate [RHEA:22192]
  IMP + H2O = 5-formamido-1-(5-phospho-D-ribosyl)imidazole-4-carboxamide [RHEA:18445]
  Evidence for the pathway: by sequence model
